One subsystem of iDPM21RW: Model of Dolosigranulum pigrum 83VPs KB5 (BioModels MODEL2012220003), a genome-scale metabolic model of Dolosigranulum pigrum: 43 reactions and 15 genes.

1. 3-hydroxyacyl-[acyl-carrier-protein] dehydratase (n-C18:0), EC 4.2.1.61, 2.3.1.-, 4.2.1.-
   (R)-3-Hydroxyoctadecanoyl-[acyl-carrier protein] → H2O + Trans-octadec-2-enoyl-[acyl-carrier protein]  (cytosol)
   Genes: WP_077863164.1

2. 3-oxoacyl-[acyl-carrier-protein] reductase (n-C10:0), EC 1.1.1.100, 2.3.1.86, 2.3.1.-, 2.3.1.85
   3-Oxodecanoyl-[acyl-carrier protein] + H+ + NADPH ⇌ (R)-3-Hydroxydecanoyl-[acyl-carrier protein] + NADP+  (cytosol)
   Genes: WP_143332978.1 or WP_143333036.1 or WP_143333243.1

3. 3-hydroxyacyl-[acyl-carrier-protein] dehydratase (n-C10:0), EC 4.2.1.60, 4.2.1.61, 2.3.1.86, 2.3.1.-, 2.3.1.85, 4.2.1.58, 4.2.1.59
   (R)-3-Hydroxydecanoyl-[acyl-carrier protein] → H2O + Trans-Dec-2-enoyl-[acyl-carrier protein]  (cytosol)
   Genes: WP_077863164.1

4. 3-oxoacyl-[acyl-carrier-protein] reductase (n-C12:0), EC 1.1.1.100, 2.3.1.86, 2.3.1.-, 2.3.1.85
   3-Oxododecanoyl-[acyl-carrier protein] + H+ + NADPH ⇌ (R)-3-Hydroxydodecanoyl-[acyl-carrier protein] + NADP+  (cytosol)
   Genes: WP_143332978.1 or WP_143333036.1 or WP_143333243.1

5. 3-hydroxyacyl-[acyl-carrier-protein] dehydratase (n-C12:0), EC 4.2.1.60, 4.2.1.61, 2.3.1.86, 2.3.1.-, 2.3.1.85, 4.2.1.58, 4.2.1.59
   (R)-3-Hydroxydodecanoyl-[acyl-carrier protein] → H2O + Trans-Dodec-2-enoyl-[acyl-carrier protein]  (cytosol)
   Genes: WP_077863164.1

6. 3-oxoacyl-[acyl-carrier-protein] reductase (n-C14:0), EC 1.1.1.100, 2.3.1.86, 2.3.1.-, 2.3.1.85
   3-Oxotetradecanoyl-[acyl-carrier protein] + H+ + NADPH ⇌ (R)-3-Hydroxytetradecanoyl-[acyl-carrier protein] + NADP+  (cytosol)
   Genes: WP_143332978.1 or WP_143333036.1 or WP_143333243.1

7. 3-hydroxyacyl-[acyl-carrier-protein] dehydratase (n-C14:0), EC 4.2.1.61, 2.3.1.86, 2.3.1.-, 2.3.1.85, 4.2.1.59
   (R)-3-Hydroxytetradecanoyl-[acyl-carrier protein] → H2O + Trans-Tetradec-2-enoyl-[acyl-carrier protein]  (cytosol)
   Genes: WP_077863164.1

8. 3-oxoacyl-[acyl-carrier-protein] reductase (n-C16:0), EC 1.1.1.100, 2.3.1.86, 2.3.1.-, 2.3.1.85
   3-Oxohexadecanoyl-[acyl-carrier protein] + H+ + NADPH ⇌ R-3-hydroxypalmitoyl-[acyl-carrier protein] + NADP+  (cytosol)
   Genes: WP_143332978.1 or WP_143333036.1 or WP_143333243.1

9. 3-hydroxyacyl-[acyl-carrier-protein] dehydratase (n-C16:0), EC 4.2.1.61, 2.3.1.86, 2.3.1.-, 2.3.1.85, 4.2.1.59
   R-3-hydroxypalmitoyl-[acyl-carrier protein] → H2O + Trans-Hexadec-2-enoyl-[acyl-carrier protein]  (cytosol)
   Genes: WP_077863164.1

10. 3-oxoacyl-[acyl-carrier-protein] reductase (n-C6:0), EC 1.1.1.100, 2.3.1.86, 2.3.1.-, 2.3.1.85
   3-Oxohexanoyl-[acyl-carrier protein] + H+ + NADPH ⇌ (R)-3-Hydroxyhexanoyl-[acyl-carrier protein] + NADP+  (cytosol)
   Genes: WP_143332978.1 or WP_143333036.1 or WP_143333243.1

11. 3-hydroxyacyl-[acyl-carrier-protein] dehydratase (n-C6:0), EC 2.3.1.86, 2.3.1.-, 2.3.1.85, 4.2.1.58, 4.2.1.59
   (R)-3-Hydroxyhexanoyl-[acyl-carrier protein] → H2O + Trans-Hex-2-enoyl-[acyl-carrier protein]  (cytosol)
   Genes: WP_077863164.1

12. 3-oxoacyl-[acyl-carrier-protein] reductase (n-C8:0), EC 1.1.1.100, 2.3.1.86, 2.3.1.-, 2.3.1.85
   3-Oxooctanoyl-[acyl-carrier protein] + H+ + NADPH ⇌ (R)-3-Hydroxyoctanoyl-[acyl-carrier protein] + NADP+  (cytosol)
   Genes: WP_143332978.1 or WP_143333036.1 or WP_143333243.1

13. 3-hydroxyacyl-[acyl-carrier-protein] dehydratase (n-C8:0), EC 4.2.1.61, 2.3.1.86, 2.3.1.-, 2.3.1.85, 4.2.1.58, 4.2.1.59
   (R)-3-Hydroxyoctanoyl-[acyl-carrier protein] → H2O + Trans-Oct-2-enoyl-[acyl-carrier protein]  (cytosol)
   Genes: WP_077863164.1

14. Acetyl-CoA C-acetyltransferase, EC 2.3.1.9
   2 Acetyl-CoA ⇌ Acetoacetyl-CoA + CoA  (cytosol)
   Genes: WP_143333054.1 or WP_143333907.1

15. 3-hydroxyacyl-CoA dehydrogenase (acetoacetyl-CoA), EC 1.1.1.35
   Acetoacetyl-CoA + H+ + NADH ⇌ (S)-3-Hydroxybutanoyl-CoA + NAD+  (cytosol)
   Genes: WP_112778781.1

16. 3-hydroxyacyl-CoA dehydratase (3-hydroxybutanoyl-CoA), EC 4.2.1.55, 4.2.1.150, 4.2.1.17
   (S)-3-Hydroxybutanoyl-CoA ⇌ Crotonoyl-CoA + H2O  (cytosol)
   Genes: WP_112778781.1

17. Acetyl-CoA C-acyltransferase (butanoyl-CoA) (r), EC 2.3.1.9, 2.3.1.16
   Acetyl-CoA + Butanoyl-CoA ⇌ 3-Oxohexanoyl-CoA + CoA  (cytosol)
   Genes: WP_143333054.1 or WP_143333907.1

18. 3-hydroxyacyl-CoA dehydrogenase (3-oxohexanoyl-CoA), EC 1.1.1.211, 1.1.1.35
   3-Oxohexanoyl-CoA + H+ + NADH ⇌ (S)-3-Hydroxyhexanoyl-CoA + NAD+  (cytosol)
   Genes: WP_112778781.1

19. 3-hydroxyacyl-CoA dehydratase (3-hydroxyhexanoyl-CoA), EC 4.2.1.74, 4.2.1.17
   (S)-3-Hydroxyhexanoyl-CoA ⇌ H2O + Trans-Hex-2-enoyl-CoA  (cytosol)
   Genes: WP_112778781.1

20. Acetyl-CoA C-acyltransferase (octanoyl-CoA) (r), EC 2.3.1.9, 2.3.1.16
   Acetyl-CoA + Octanoyl-CoA (n-C8:0CoA) ⇌ 3-Oxodecanoyl-CoA + CoA  (cytosol)
   Genes: WP_143333054.1

21. 3-hydroxyacyl-CoA dehydrogenase (3-oxodecanoyl-CoA), EC 1.1.1.211, 1.1.1.35
   3-Oxodecanoyl-CoA + H+ + NADH ⇌ (S)-3-Hydroxydecanoyl-CoA + NAD+  (cytosol)
   Genes: WP_112778781.1

22. 3-hydroxyacyl-CoA dehydratase (3-hydroxydecanoyl-CoA), EC 4.2.1.74, 4.2.1.17
   (S)-3-Hydroxydecanoyl-CoA ⇌ Trans-Dec-2-enoyl-CoA + H2O  (cytosol)
   Genes: WP_112778781.1

23. Acetyl-CoA C-acyltransferase (dodecanoyl-CoA) (r), EC 2.3.1.9, 2.3.1.16
   Acetyl-CoA + Dodecanoyl-CoA (n-C12:0CoA) ⇌ 3-Oxotetradecanoyl-CoA + CoA  (cytosol)
   Genes: WP_143333054.1

24. 3-hydroxyacyl-CoA dehydrogenase (3-oxotetradecanoyl-CoA), EC 1.1.1.211, 1.1.1.35
   3-Oxotetradecanoyl-CoA + H+ + NADH ⇌ (S)-3-Hydroxytetradecanoyl-CoA + NAD+  (cytosol)
   Genes: WP_112778781.1

25. 3-hydroxyacyl-CoA dehydratase (3-hydroxytetradecanoyl-CoA), EC 4.2.1.74, 4.2.1.17
   (S)-3-Hydroxytetradecanoyl-CoA ⇌ H2O + Trans-Tetradec-2-enoyl-CoA  (cytosol)
   Genes: WP_112778781.1

26. Acyl-CoA dehydrogenase (tetradecanoyl-CoA), EC 1.3.8.7, 1.3.8.9, 1.3.99.-, 1.3.8.8, 1.3.99.3, 1.3.3.6
   FAD + Tetradecanoyl-CoA (n-C14:0CoA) ⇌ FADH2 + Trans-Tetradec-2-enoyl-CoA  (cytosol)

27. Acetyl-CoA C-acyltransferase (tetradecanoyl-CoA) (r), EC 2.3.1.9, 2.3.1.155, 2.3.1.16
   Acetyl-CoA + Tetradecanoyl-CoA (n-C14:0CoA) ⇌ 3-Oxohexadecanoyl-CoA + CoA  (cytosol)
   Genes: WP_143333054.1

28. 3-hydroxyacyl-CoA dehydrogenase (3-oxohexadecanoyl-CoA), EC 1.1.1.211, 1.1.1.35
   3-Oxohexadecanoyl-CoA + H+ + NADH ⇌ (S)-3-Hydroxyhexadecanoyl-CoA + NAD+  (cytosol)
   Genes: WP_112778781.1

29. 3-hydroxyacyl-CoA dehydratase (3-hydroxyhexadecanoyl-CoA), EC 4.2.1.74, 4.2.1.17
   (S)-3-Hydroxyhexadecanoyl-CoA ⇌ H2O + Trans-Hexadec-2-enoyl-CoA  (cytosol)
   Genes: WP_112778781.1

30. Acyl-CoA dehydrogenase (hexadecanoyl-CoA), EC 1.3.8.7, 1.3.8.9, 1.3.99.-, 1.3.8.8, 1.3.99.3, 1.3.3.6
   FAD + Palmitoyl-CoA (n-C16:0CoA) ⇌ FADH2 + Trans-Hexadec-2-enoyl-CoA  (cytosol)

31. Acetyl-CoA carboxylase, EC 6.4.1.2
   Acetyl-CoA + ATP + Bicarbonate → ADP + H+ + Malonyl-CoA + Phosphate  (cytosol)
   Genes: WP_112779027.1 or WP_143333039.1 or (WP_112779027.1 and WP_143333038.1) or (WP_112779027.1 and WP_143333039.1) or (WP_112779026.1 and WP_112779027.1 and WP_143333039.1) or (WP_112779027.1 and WP_143333038.1 and WP_143333039.1)

32. Malonyl-CoA-ACP transacylase, EC 2.3.1.86, 2.3.1.-, 2.3.1.85, 2.3.1.0, 2.3.1.39
   Acyl carrier protein + Malonyl-CoA ⇌ CoA + Malonyl-[acyl-carrier protein]  (cytosol)
   Genes: WP_004636558.1

33. Beta-ketoacyl-ACP synthase, EC 2.3.1.86, 2.3.1.-, 2.3.1.180, 2.3.1.41, 2.3.1.85, 2.3.1.179
   Acetyl-ACP + H+ + Malonyl-[acyl-carrier protein] → Acyl carrier protein + Acetoacetyl-ACP + CO2  (cytosol)
   Genes: WP_143333037.1 or (WP_112787914.1 and WP_143333037.1)

34. Acetyl-CoA ACP transacylase, EC 2.3.1.86, 2.3.1.-, 2.3.1.180, 2.3.1.41, 2.3.1.85, 2.3.1.179, 2.3.1.38
   Acyl carrier protein + Acetyl-CoA ⇌ Acetyl-ACP + CoA  (cytosol)
   Genes: WP_112787914.1 or WP_143333037.1 or (WP_004636558.1 and WP_112787914.1)

35. Beta-ketoacyl-ACP synthase (2), EC 2.3.1.180
   Acetyl-CoA + H+ + Malonyl-[acyl-carrier protein] → Acetoacetyl-ACP + CO2 + CoA  (cytosol)
   Genes: WP_112787914.1 or WP_143333037.1 or (WP_112787914.1 and WP_143333037.1)

36. Acyl-CoA dehydrogenase (octanoyl-CoA), EC 1.3.8.7, 1.3.99.-, 1.3.8.8, 1.3.99.3, 1.3.3.6
   FAD + Octanoyl-CoA (n-C8:0CoA) ⇌ FADH2 + Trans-Oct-2-enoyl-CoA  (cytosol)

37. 3-hydroxyacyl-CoA dehydratase (3-hydroxyoctanoyl-CoA), EC 4.2.1.74, 4.2.1.17
   (S)-3-Hydroxyoctanoyl-CoA ⇌ H2O + Trans-Oct-2-enoyl-CoA  (cytosol)
   Genes: WP_112778781.1

38. Acyl-CoA dehydrogenase (dodecanoyl-CoA), EC 1.3.8.7, 1.3.99.-, 1.3.8.8, 1.3.99.3, 1.3.3.6
   Dodecanoyl-CoA (n-C12:0CoA) + FAD → Trans-Dodec-2-enoyl-CoA + FADH2  (cytosol)

39. 3-hydroxyacyl-CoA dehydratase (3-hydroxydodecanoyl-CoA), EC 4.2.1.74, 4.2.1.17
   (S)-3-Hydroxydodecanoyl-CoA ⇌ Trans-Dodec-2-enoyl-CoA + H2O  (cytosol)
   Genes: WP_112778781.1

40. 3-hydroxyacyl-CoA dehydrogenase (3-oxooctanoyl-CoA), EC 1.1.1.211, 1.1.1.35
   3-Oxooctanoyl-CoA + H+ + NADH ⇌ (S)-3-Hydroxyoctanoyl-CoA + NAD+  (cytosol)
   Genes: WP_112778781.1

41. 3-hydroxyacyl-CoA dehydrogenase (3-oxododecanoyl-CoA), EC 1.1.1.211, 1.1.1.35
   3-Oxododecanoyl-CoA + H+ + NADH ⇌ (S)-3-Hydroxydodecanoyl-CoA + NAD+  (cytosol)
   Genes: WP_112778781.1

42. Fatty-acid-CoA thioesterase (hexadecanoate), EC 3.1.2.2, 3.1.2.22
   H2O + Palmitoyl-CoA (n-C16:0CoA) → CoA + H+ + Hexadecanoate (n-C16:0)  (cytosol)

43. Fatty acid  CoA ligase  hexadecanoate, EC 6.2.1.3
   ATP + CoA + Hexadecanoate (n-C16:0) → AMP + Palmitoyl-CoA (n-C16:0CoA) + Diphosphate  (cytosol)
   Genes: WP_112778780.1

Subsystem: Fatty acid metabolism - Dolosigranulum pigrum